A lipid-related gene of Macaca mulatta (LIPID MAPS Proteome Database).

KEGG pathways: Metabolic pathways; Retinol metabolism
Reactome pathways: Disease; Diseases associated with visual transduction; Retinoid metabolism and transport; Signal Transduction; The canonical retinoid cycle in rods (twilight vision); Visual phototransduction
GO function: oxidoreductase activity (IEA)
Domains: Glucose/ribitol dehydrogenase; NAD(P)-binding domain; Short-chain dehydrogenase/reductase SDR

This is Rdh11, retinol dehydrogenase 11 (all-trans/9-cis/11-cis) (Macaca mulatta).